KRT19 (Homo sapiens): relations recorded in Comparative Toxicogenomics Database
This database curates links between chemicals and genes. Its gene-to-gene pairs are inferred by rule, often only because both genes are linked to the same chemical, so the cited papers may not show a direct effect.

KRT19 has its expression controlled by ALB [PMID 15478392]; ESR1 [PMID 14699072, 20160136, 20884965]; ESR2 [PMID 14699072, 20160136, 20884965]; HGF; INS [PMID 28628672]; NCOA2 [PMID 20160136]; NOG [PMID 27188386]; TGFB1 [PMID 30165855].
KRT19 has its state changed by ADIPOQ [PMID 19081562, 20160136]; AKR1C3 [PMID 19010312, 20036328, 20160136]; BMP15 [PMID 20160136, 22366471]; BMP2 [PMID 20160136, 23313114]; CGA [PMID 19501113, 20160136, 20378682, 22451503]; CGB3 [PMID 8263139, 18191855, 19368227, 20130263, 20160136, 22429990 and 2 more]; CGB5 [PMID 8263139, 18191855, 19368227, 20130263, 20160136, 22429990 and 2 more]; CGB8 [PMID 8263139, 18191855, 19368227, 20130263, 20160136, 22429990 and 2 more]; COMT [PMID 15288375, 20160136]; CYP19A1 [PMID 9435150, 16024248, 16030167, 16054388, 16569475, 20160136 and 4 more]; CYP1A1 [PMID 20160136, 31374317]; CYP2C19 [PMID 9714305, 20160136]; ESR1 [PMID 16061840, 20160136]; ESR2 [PMID 20160136]; ESRRA [PMID 20160136, 20351196]; FGF8 [PMID 20160136]; FGF9 [PMID 20160136, 22798350]; FSHB [PMID 8263139, 17028438, 18535249, 19081562, 19501113, 20160136 and 12 more]; GDF9 [PMID 20160136, 22366471]; HSD17B1 [PMID 16054388, 18855374, 20160136]; HSD17B12 [PMID 16166196, 17280614, 17641292, 20160136]; HSD17B2 [PMID 16054388, 20160136]; HSD17B4 [PMID 16054388, 20160136]; HSD17B7 [PMID 16054388, 20160136]; IGF1 [PMID 17656051, 19081562, 20160136, 21239528, 21315524, 22798350 and 2 more].
KRT19 has its state changed by IGF2 [PMID 20160136, 24055520]; LHB [PMID 8263139, 19394185, 20160136, 23433069]; NAMPT [PMID 20160136, 23315983]; PRL [PMID 2943108, 12650681, 20160136]; SULT1E1 [PMID 20160136]; TGFB1 [PMID 18635743, 20160136]; TNF [PMID 16030167, 20160136].
KRT19 is affected by 17beta-estradiol [PMID 11179685, 14699072, 15289156, 15598610, 19484750, 20160136 and 2 more]; 17beta-hydroxy-5alpha-androstan-3-one [PMID 17023530, 29581250]; 2,3,7,8-tetrachlorodibenzodioxine [PMID 11179685, 19770486, 20106945, 23152189, 31536130, 33387578]; 2,3-dimethoxynaphthalene-1,4-dione [PMID 17547211]; 2-amino-14,16-dimethyloctadecan-3-ol [PMID 32044396]; 3,3'-diindolylmethane [PMID 11179685, 20160136]; 3-isobutyl-1-methyl-7H-xanthine [PMID 28628672]; 5-azacytidine [PMID 20823114]; 9-cis-retinoic acid [PMID 11214822, 15982314, 17034753]; Arsenic Trioxide [PMID 25419056, 26705709, 33634982]; Bisphenol B [PMID 34186270]; Indeno[1,2,3-cd]pyrene [PMID 32251684]; N-nitrosodimethylamine [PMID 17547211]; Selenium [PMID 19244175]; aflatoxin B1 [PMID 21641981, 23630614, 25378103, 27153756, 33354967, 37030333]; aldehyde [PMID 25014914]; all-trans-4-oxoretinoic acid [PMID 15982314, 17034753]; all-trans-4-oxoretinol [PMID 17034753]; all-trans-retinoic acid [PMID 10748128, 11214822, 15982314, 17034753, 21934132]; all-trans-retinol [PMID 17034753]; antimycin A [PMID 33512557]; aristolochic acid A [PMID 33212167]; arsenite(3-) [PMID 18991936, 22011395]; benzo[a]pyrene [PMID 17292933, 20106945, 21632981, 22316170, 27901495, 32234424]; benzo[a]pyrene diol epoxide I [PMID 20382639].
KRT19 is affected by beta-carotene [PMID 17034753]; beta-naphthoflavone [PMID 32151702]; bis(2-chloroethyl) sulfide [PMID 19845377]; bis(2-ethylhexyl) phthalate [PMID 31163220]; bisphenol A [PMID 19490990, 30903817, 30951980, 32156529, 32387340, 34186270 and 2 more]; boron nitride [PMID 30644070]; butan-1-ol [PMID 29432896]; butanal [PMID 26079696]; butane-2,3-dione [PMID 34031698]; cadmium atom [PMID 24376830]; cadmium dichloride [PMID 25596134]; calcitriol [PMID 26485663]; chloroacetaldehyde [PMID 25596134]; chloropicrin [PMID 28476498]; cholesterol [PMID 33393692]; cidofovir anhydrous [PMID 25596134]; cisplatin [PMID 16061661, 25596134, 27392435]; cobalt dichloride [PMID 19320972, 19376846, 24386269]; copper(II) sulfate [PMID 19549813]; crocidolite asbestos [PMID 28056339]; cyclosporin A [PMID 20106945, 25562108, 25596134, 27989131]; cylindrospermopsin [PMID 27494769]; cytarabine [PMID 21198554]; dexamethasone [PMID 28628672]; dicrotophos [PMID 28302478].
KRT19 is affected by dimethylarsinous acid [PMID 23487506]; dorsomorphin [PMID 27188386]; doxorubicin [PMID 28940058, 29803840, 30031762]; emodin [PMID 16045814]; enzalutamide [PMID 30940724]; ethanol [PMID 29432896]; etoposide [PMID 29397400]; genistein [PMID 20884965]; hydrogen peroxide [PMID 32949572]; hydroquinone [PMID 31256213]; ifosfamide [PMID 25596134]; indometacin [PMID 28628672]; isotretinoin [PMID 15982314]; lithium chloride [PMID 23527032]; methylmercury chloride [PMID 23179753, 27188386, 28001369]; nickel atom [PMID 24768652, 25583101]; ozone [PMID 29791759]; panobinostat [PMID 27188386]; pentanal [PMID 26079696]; perfluorooctanoic acid [PMID 26879310]; phenylmercury acetate [PMID 26272509, 27188386]; picene [PMID 32251684]; picoxystrobin [PMID 33512557]; potassium chromate [PMID 22714537]; propanal [PMID 26079696].
KRT19 is affected by quercetin [PMID 14750173, 21632981]; silicon dioxide [PMID 25895662]; silver molecular entity [PMID 29703973]; sodium arsenite [PMID 12016162]; sulindac sulfide [PMID 12734198]; sunitinib [PMID 31533062]; tetrathiomolybdate(2-) [PMID 37290678]; thapsigargin [PMID 29453283]; toluene 2,4-diisocyanate [PMID 15478392]; triadimefon [PMID 26705709]; trichostatin A [PMID 24935251, 26705709]; triclosan [PMID 30510588]; tris(2-butoxyethyl) phosphate [PMID 29024780]; triterpene [PMID 18422750]; valproic acid [PMID 23179753, 24383497, 24935251, 25979313, 26272509, 27188386 and 1 more].
KRT19 is in a complex with CREBBP; ESR2; NCOA2.